Pathway figure: SCF supports the cytokine production but not degranulation induced by ATP/IL-33 co-sensing
Paper: ATP/IL-33-Co-Sensing by Mast Cells (MCs) Requires Activated c-Kit to Ensure Effective Cytokine Responses. Johanna Seifert, et al. Cells. 2023 Dec;12(23). PMC10705958, F7
Possible Homo sapiens genes, matched automatically to the figure's text: IL33, MAP3K7, NR2C2, RELA, SYT1, GORASP1, WNK1, ATP8A2, NFATC1, NFATC2, NFATC3, NFATC4, NFAT5, KITLG, SOAT1, STAT1, STAT2, STAT3, STAT4, STAT6, STAT5A, STAT5B

Caption: SCF supports the cytokine production but not degranulation induced by ATP/IL-33 co-sensing. (a) The IL-33-induced cytokine production [40]. IL-33 induces a TAK1-dependent activation of p65/RelA which results in the production of IL-2, IL-6 and GMCSF. Thereby, IL-33 is not able to induce MC degranulation. (b) The ATP-induced cytokine production [14]. ATP induces a Ca2+-dependent activation of the CaN-NFAT module. This results in the production of IL-5, IL-6 and IL-13 and MC degranulation. (c) Co-sensing of ATP and IL-33 [14]. IL-33 activates the TAK1-p65/RelA signaling pathway. Activated TAK1 is then targeted by ATP-activated CaN which prolongs the TAK1 activity and thus the activity of p65/RelA [14]. The combination of enhanced p65/RelA activity and the activity of NFAT potentiated the production of IL-2, IL-5, IL-6, IL-13 and GMCSF [14]. Thereby, the ATP-induced MC degranulation remained unchanged [14]. (d) Co-sensing of ATP and IL-33 in the presence of SCF. IL-33 activates the TAK1-p65/RelA signaling pathway. Activated TAK1 is then targeted by ATP-activated CaN, which prolongs the TAK1 activity and the activity of p65/RelA [14]. The additional presence of SCF activates STATs. We speculate that activated STATs interact with and further enhance the activity of p65/RelA which is induced by ATP/IL-33 co-sensing. Thereby, the ATP-induced MC degranulation remains unchanged. (Figures were created with Biorender)
